MNXR160753: Phosphatidylinositol 3-kinase (20:5(5Z,8Z,11Z,14Z,17Z)/20:5(5Z,8Z,11Z,14Z,17Z))

Reaction: Phosphatidylinositol(20:5(5Z,8Z,11Z,14Z,17Z)/20:5(5Z,8Z,11Z,14Z,17Z)) (MNXM1093620) + ATP (MNXM3) = 1-Phosphatidyl-1D-myo-inositol 3-phosphate(20:5(5Z,8Z,11Z,14Z,17Z)/20:5(5Z,8Z,11Z,14Z,17Z)) (MNXM1093640) + ADP (MNXM40333)
Not balanced or not checked.

The same reaction in each source database:
- BiGG PIP3K_EPA_EPA_c (Phosphatidylinositol 3-kinase (20:5(5Z,8Z,11Z,14Z,17Z)/20:5(5Z,8Z,11Z,14Z,17Z))): ADP C10H12N5O10P2 + H+ + 1-Phosphatidyl-1D-myo-inositol 3-phosphate(20:5(5Z,8Z,11Z,14Z,17Z)/20:5(5Z,8Z,11Z,14Z,17Z)) = ATP C10H12N5O13P3 + Phosphatidylinositol(20:5(5Z,8Z,11Z,14Z,17Z)/20:5(5Z,8Z,11Z,14Z,17Z))
